Kikkanol E
KEGG compound C17607

## Properties
Formula: C15H24O3
Exact mass: 252.1725
Mol weight: 252.35

## Cross-references
PubChem: 96023952
KNApSAcK: C00030614
NIKKAJI: J1.299.914C
